L-leucine biosynthesis in Teredinibacter turnerae (strain ATCC 39867 / T7901)

Class: Amino-acid biosynthesis

Sub-pathway: L-leucine from 3-methyl-2-oxobutanoate
Step 2 of 4: 3-isopropylmalate dehydratase large subunit, gene leuC (TERTU_2502), UniProt C5BL66, EC 4.2.1.33
  (2R,3S)-3-isopropylmalate = (2S)-2-isopropylmalate [RHEA:32287]
  Cofactors: [4Fe-4S] cluster
  Function: Catalyzes the isomerization between 2-isopropylmalate and 3-isopropylmalate, via the formation of 2-isopropylmaleate.
  Evidence for the pathway: by sequence model
Step 2 of 4: 3-isopropylmalate dehydratase small subunit, gene leuD (TERTU_2501), UniProt C5BL65, EC 4.2.1.33
  (2R,3S)-3-isopropylmalate = (2S)-2-isopropylmalate [RHEA:32287]
  Function: Catalyzes the isomerization between 2-isopropylmalate and 3-isopropylmalate, via the formation of 2-isopropylmaleate.
  Evidence for the pathway: by sequence model
